MNXR105442: EC:2.3.1.26

Reaction: (6Z,9Z,12Z)-octadecatrienoyl-CoA + cholesterol = (9Z,12Z,15Z-octadecatrienoyl)-cholesterol + CoA
Mass and charge balanced.
Compounds:
- (6Z,9Z,12Z)-octadecatrienoyl-CoA (MNXM1104071; chebi:57363), C39H60N7O17P3S, charge -4, SMILES CCCCC/C=C\C/C=C\C/C=C\CCCCC(=O)SCCNC(=O)CCNC(=O)[C@H](O)C(C)(C)COP(=O)([O-])OP(=O)([O-])OC[C@H]1O[C@@H](N2C=NC3=C2N=CN=C3N)[C@H](O)[C@@H]1OP(=O)([O-])[O-]
- cholesterol (MNXM726122; chebi:16113), C27H46O, charge 0, SMILES CC(C)CCC[C@@H](C)[C@H]1CC[C@H]2[C@@H]3CC=C4C[C@@H](O)CC[C@]4(C)[C@H]3CC[C@]12C
- (9Z,12Z,15Z-octadecatrienoyl)-cholesterol (MNXM164674; chebi:84341), C45H74O2, charge 0, SMILES CC/C=C\C/C=C\C/C=C\CCCCCCCC(=O)O[C@H]1CC[C@@]2(C)C(=CC[C@H]3[C@@H]4CC[C@H]([C@H](C)CCCC(C)C)[C@@]4(C)CC[C@@H]32)C1
- CoA (MNXM727276; chebi:57287), C21H32N7O16P3S, charge -4, SMILES CC(C)(COP(=O)([O-])OP(=O)([O-])OC[C@H]1O[C@@H](N2C=NC3=C2N=CN=C3N)[C@H](O)[C@@H]1OP(=O)([O-])[O-])[C@@H](O)C(=O)NCCC(=O)NCCS
EC numbers: 2.3.1.26 (sterol O-acyltransferase)

The same reaction in each source database:
- BiGG r1169 (EC:2.3.1.26): Coenzyme A + Cholesterol-ester-ala = Chsterol c + Gamma-linolenoyl-CoA
- VMH r1169: cholesterol + gamma-linolenoyl-CoA(4-) => Coenzyme A + Cholest-5-En-3Beta-Yl (9Z,12Z,15Z-Octadecatrienoate)
